Pathway figure: IPA network analyses of the 40 deregulated genes that we obtained from COMPARE analysis (see ) revealed the reconstruction of (A) NFKB network pathway and (B) HIF-1A network
Paper: Collateral Sensitivity of Parthenolide via NF-κB and HIF-α Inhibition and Epigenetic Changes in Drug-Resistant Cancer Cell Lines. Mona Dawood, et al. Front Pharmacol. 2019;10:542. PMC6536578, FIGURE 10
Candidate Homo sapiens genes, from OCR of the figure and alias matching: CRELD1, TRGV9, FAM216A, RGS19, AR, B4GALT4, POMZP3, RPL17

Caption: IPA network analyses of the 40 deregulated genes that we obtained from COMPARE analysis (see ) revealed the reconstruction of (A) NF-κB network pathway and (B) HIF-1α network.
